Proposed model of the process of A20
Tumor Suppressor A20 Protects against Cardiac Hypertrophy and Fibrosis through Blocking TAK1-Dependent Signaling. He Huang, et al. Hypertension. ;56(2):232-239. PMC3046919, F7

Proposed model of the process of A20. In the present study we demonstrated that the inhibitory effects of A20 are achieved by blocking 4 proposed signaling pathways. First, activated TAK1 results in activation of p38 and JNK signaling pathways, enhances hypertrophic markers expression, and subsequently leads to cardiac hypertrophy. Second, TAK1 is shown to promote the Smad signaling, increase expression of fibrotic markers, and result in collagen synthesis and fibrosis. Third, activation of TAK1 leads to signaling through the IKKβ/IκBα/NF-κB pathway, promoting proinflammatory cytokine expression and leading to inflammation. Fourth, hypertrophic stimuli also activate apoptotic signaling, ultimately leading to apoptosis. A20 blocks these proposed TAK1-dependent signaling pathways and apoptotic signaling and then protects against cardiac hypertrophy, fibrosis, inflammation, and apoptosis, finally preventing the progression of cardiac remodeling and heart failure.

Text mining of the figure suggests these Homo sapiens genes: SMAD4, SMAD2, SMAD3
